Transport systems of one family in the Transporter Classification Database (Putative transport proteins).

Protein: OIQ28812.1

This is Family 9.B.473 (TC 9.B.473).